One subsystem of Jerby2010_Liver_Metabolism (BioModels MODEL1009150002), a genome-scale metabolic model of an unnamed organism: 17 reactions and 19 genes.

- O2 + Tetrahydrobiopterin + L-Tryptophan => 5-Hydroxy-L-tryptophan + Tetrahydrobiopterin-4a-carbinolamine in the cytoplasm. L-Tryptophan,tetrahydrobiopterin:oxygen oxidoreductase (5-hydroxylating), encoded by (7166.1) or (121278.1).
- 5-Hydroxy-L-tryptophan + H+ => CO2 + Serotonin in the cytoplasm. 5-Hydroxy-L-tryptophan decarboxy-lyase (EC 4.1.1.28), encoded by 1644.1.
- O2 + L-Tryptophan => L-Formylkynurenine in the cytoplasm. L-Tryptophan:oxygen 2,3-oxidoreductase (decyclizing) (EC 1.13.11.11, 1.13.11.52), encoded by 6999.1.
- L-Formylkynurenine + H2O => L-Kynurenine + Formate + H+ in the cytoplasm. N-Formyl-L-kynurenine amidohydrolase (EC 3.5.1.9), no gene assigned.
- L-Kynurenine + H+ + NADPH + O2 => H2O + 3-Hydroxy-L-kynurenine + NADP+ in the cytoplasm. kynurenine 3-monooxygenase (EC 1.14.13.9), encoded by 8564.1.
- H2O + 3-Hydroxy-L-kynurenine => 3-Hydroxyanthranilate + L-Alanine in the cytoplasm. 3-Hydroxy-L-kynurenine hydrolase (EC 3.7.1.3), encoded by 8942.1.
- 3-Hydroxyanthranilate + O2 => 2-Amino-3-carboxymuconate semialdehyde + H+ in the cytoplasm. 3-hydroxyanthranilate 3,4-dioxygenase (EC 1.13.11.6), encoded by 23498.1.
- 2-Amino-3-carboxymuconate semialdehyde => H2O + H+ + Quinolinate in the cytoplasm. Quinolinate Synthase (Eukaryotic), no gene assigned.
- 2-Amino-3-carboxymuconate semialdehyde + H+ => 2-Aminomuconate 6-semialdehyde + CO2 in the cytoplasm. picolinic acid decarboxylase (EC 4.1.1.45), encoded by 130013.1.
- 2-Aminomuconate 6-semialdehyde + H2O + NAD+ => 2-Aminomuconate + 2 H+ + NADH in the cytoplasm. aminomuconate-semialdehyde dehydrogenase (EC 1.2.1.32), no gene assigned.
- 2-Aminomuconate + H2O + H+ + NADPH => 2-Oxoadipate + NADP+ + Ammonium in the cytoplasm. 2-aminomuconate reductase (EC 1.5.1.-), no gene assigned.
- 2-Oxoadipate [cytoplasm] + 2-Oxoglutarate [mitochondrion] <=> 2-Oxoadipate [mitochondrion] + 2-Oxoglutarate [cytoplasm]. 2-oxoadipate shuttle (cytosol/mitochondria), encoded by 89874.1.
- 2 Acetyl-CoA <=> Acetoacetyl-CoA + CoA in the cytoplasm. acetyl-CoA C-acetyltransferase (EC 2.3.1.9), encoded by 39.1.
- FAD + Glutaryl-CoA + H+ => Crotonoyl-CoA + CO2 + FADH2 in the mitochondrion. glutaryl-CoA dehydrogenase (mitochondria) (EC 1.3.8.6, 1.3.99.7), encoded by (2639.1) or (2639.2).
- (S)-3-Hydroxybutanoyl-CoA <=> Crotonoyl-CoA + H2O in the mitochondrion. 3-hydroxyacyl-CoA dehydratase (3-hydroxybutanoyl-CoA) (mitochondria) (EC 4.2.1.150, 4.2.1.17, 4.2.1.55), encoded by (549.1) or (3030.1) and (3032.1) or (1892.1).
- 2 Acetyl-CoA <=> Acetoacetyl-CoA + CoA in the mitochondrion. acetyl-CoA C-acetyltransferase, mitochondrial, encoded by (3030.1) and (3032.1) or (38.1).
- Acetoacetyl-CoA + H+ + NADH <=> (S)-3-Hydroxybutanoyl-CoA + NAD+ in the mitochondrion. 3-hydroxyacyl-CoA dehydrogenase (acetoacetyl-CoA) (mitochondria) (EC 1.1.1.35), encoded by (3028.1) or (3033.1) or (3030.1) and (3032.1).

Subsystem: Tryptophan metabolism